Gegenhalten
Organism: Homo sapiens
Source: DisGeNet, disease

Members (5):
- CYP2D6, GCH1, NPY, NTS, PDE8B